A compound

Properties
Formula: C12H24O2
Exact mass: 200.1776
Mol weight: 200.32

Reactions
Dodecanoyl-[acyl-carrier protein] + H2O <=> Acyl-carrier protein + this compound (R04014, EC 3.1.2.14, 3.1.2.21)
this compound + [Reduced NADPH---hemoprotein reductase] + Oxygen <=> 7-Hydroxydodecanoate + [Oxidized NADPH---hemoprotein reductase] + H2O (R11054, EC 1.14.14.130, 1.14.13.206)
this compound + Malonyl-CoA + Glycine <=> 4-Keto-2-undecylpyrroline + 2 H2O + 2 CO2 + CoA (R11664)

Pathways
Fatty acid biosynthesis (map00061)
Prodigiosin biosynthesis (map00333)
Metabolic pathways (map01100)
Biosynthesis of secondary metabolites (map01110)

Modules
Undecylprodigiosin biosynthesis, L-proline => undecylprodigiosin (M00838)

Classification
Compounds with biological roles > Lipids > Fatty acids > Saturated fatty acids
Lipids > FA  Fatty acyls > FA01 Fatty Acids and Conjugates > FA0101 Straight chain fatty acids
Phytochemical compounds > Fatty acids related compounds > Fatty acids > Saturated fatty acids

Name of this compound: Dodecanoic acid
KEGG compound C02679
Also called: Dodecanoate; Dodecylcarboxylate; Lauric acid

Comment
Same as: D10714

Cross-references
CAS: 143-07-7
PubChem: 5649
ChEBI: 18262 30805
LIPIDMAPS: LMFA01010012
KNApSAcK: C00001221
PDB-CCD: DAO[PDBj]
NIKKAJI: J2.548H
